EC 3.4.24.B6: matrix metalloproteinase-20 (BRENDA) (part 1 of 2)
Reaction: proteolytic cleavage of ameloblastin
Class: Hydrolases > Acting on peptide bonds (peptidases) > Metalloendopeptidases
Synonyms: enamel metalloproteinase, enamel protease, enamelysin, M10.019, matrix metalloproteinase 20, MMP-20, MMP20

Protein:
- Homo sapiens, Sus scrofa, Rattus norvegicus, Bos taurus, Mus musculus [Ferreras 2000, Ryu 1999, Turk 2006, Yamakoshi 2006, Bourd-Boittin 2004, Kim 2005, Wang 2006, Zhang 2006, Bartlett 2006, Nagano 2009, Sun 2010, Chun 2010, Uskokovic 2011, Bartlett 2011, Yang 2011]
- C57Bl6 mice; Mus musculus, Mus musculus C57BL6 [Bartlett 2004]
- Kunming strain mice; Mus musculus [Gao 2009]
- newborn C57/Bl6J mice; Mus musculus [Lee 2010a]
- A0A2K5TT27; Macaca fascicularis [Ogbureke 2016]
- MMP20 (A4UAU7) (fragment; Caiman crocodilus apaporiensis); Caiman crocodilus [Shintani 2007]
- MMP20 (O18767); Bos taurus [Li 1999, Zhu 2008]
- MMP20 (O60882); Homo sapiens [Llano 1997, Terp 2002, Zhu 2008, Tanimoto 2008, Lu 2008, Lee 2010b, Wheeler 2009, Khan 2013, Koli 2015, Gomes-Silva 2017, Seymen 2015, Ogbureke 2016]
- MMP20 (O60882) (recombinant enzyme); Homo sapiens [Stracke 2000]
- Mmp20 (P57748); Mus musculus [Caterina 1999, Caterina 2000, Shin 2014, Prajapati 2016, Yamazaki 2019, Shin 2016]
- Mmp20 (P57748) (precursor); Mus musculus [Boeckmann 2003]
- MMP20 (P79287); Sus scrofa [Iwata 2007, Kwak 2016]
- MMP20 (P79287) (precursor); Sus scrofa [Boeckmann 2003]
- mmp20.L (A4UAU8) (fragment); Xenopus laevis [Shintani 2007]
- Q3LRH7; Mus musculus [Turk 2006]

Reaction and mechanism:
- proteolytic cleavage of ameloblastin (MMP-20 is secreted along with enamel proteins by secretory stage ameloblasts into the enamel matrix of developing teeth. Enamel protein cleavage products accumulate in the space between the crystal ribbons, helping to support them. MMP-20 steadily cleaves accumulated enamel proteins, so their concentration decreases with depth. The principle functions of MMP-20 in dental enamel formation is to facilitate the orderly replacement of organic matrix with mineral, generating an enamel layer that is harder, less porous, and unstained by retained enamel proteins); Homo sapiens [Lu 2008]
- proteolytic degradation of ameloblastin (active site with the consensus sequence HEXGHXXGXXH at positions 226-236); Homo sapiens [Llano 1997]
- proteolytic degradation of ameloblastin (mechanism and active site structure analysis, binding pockets and substrate specificity); Homo sapiens [Terp 2002]

Natural substrates and products:
- degradation of various components of the extracellular matrix during tooth development and pathological conditions; Homo sapiens [Stracke 2000]
- recombinant Mmp-20 is self-activated by its incubation in 4-aminophenylmercuric acetate in 10 mM CaCl2 for 24 h; Sus scrofa [Yang 2011]
- aggrecan + H2O -> ? (cleavage site is Asn341-Phe342); Homo sapiens [Stracke 2000]
- ameloblastin + H2O -> ? (MMP-20 processes ameloblastin during the secretory stage of amelogenesis, cleaves glycosylated recombinant porcine ameloblastin after Pro2, Gln130, Gln139, Arg170, and Ala222. MMP-20 generates the 23-kDa ameloblastin starting at Tyr223, as well as the 17-kDa (Val1-Arg170) and 15-kDa (Val1-Gln130) ameloblastin cleavage products that concentrate in the sheath space during the secretory stage); Sus scrofa [Iwata 2007]
- ameloblastin + H2O -> ameloblastin fragments (N-terminal ameloblastin cleavage products of 13, 15, and 17 kDa accumulate in the sheath space throughout the enamel layer); Sus scrofa [Chun 2010]
- amelogenin + H2O -> ?; Mus musculus [Bartlett 2011]
- amelogenin + H2O -> ? (MMP-20 is involved in amelogenin processing and degradation); Mus musculus [Lee 2010a]
- amelogenin + H2O -> ? (amelogenin constitutes more than 90% of enamel extracellular matrix proteins in secretory-stage enamel); Sus scrofa [Sun 2010]
- amelogenin + H2O -> ? (amelogenin with a proline 41 to threonine mutation is hydrolyzed at a lower rate by matrix metalloproteinase 20 (MMP20), resulting in an inherited tooth enamel defect, amelogenesis); Homo sapiens [Tanimoto 2008]
- amelogenin + H2O -> ? (most of the secreted substrate is cleaved after Ser148 to generate the 20000 Da amelogenin (Met1-Ser148), which in turn is cleaved after Trp45 to yield the tyrosine-rich amelogenin polypeptide (Met1-Trp45) and the 13000 Da amelogenin (Leu46-Ser148)); Sus scrofa [Yang 2011]
- amelogenin + H2O -> amelogenin fragments; Sus scrofa [Nagano 2009, Chun 2010]
- amelogenin + H2O -> fragments of amelogenin; Homo sapiens [Uskokovic 2011]
- amylogenin + H2O -> ? (involved in tooth formation); Homo sapiens, Bos taurus [Llano 1997, Li 1999]
- cartilage oligomeric matrix protein + H2O -> 60 kDa protein (100 kDa protein substrate); Homo sapiens [Stracke 2000]
- E-cadherin + H2O -> ? (MMP20 cleaves the extracellular domain of E-cadherin); Sus scrofa [Bartlett 2011]
- enamel protein + H2O -> ? (MMP-20 is secreted along with enamel proteins by secretory stage ameloblasts into the enamel matrix of developing teeth. Enamel protein cleavage products accumulate in the space between the crystal ribbons, helping to support them. MMP-20 steadily cleaves accumulated enamel proteins, so their concentration decreases with depth. The principle functions of MMP-20 in dental enamel formation is to facilitate the orderly replacement of organic matrix with mineral, generating an enamel layer that is harder, less porous, and unstained by retained enamel proteins); Homo sapiens [Lu 2008]
- enamelin + H2O -> enamelin fragments; Sus scrofa [Chun 2010]
- proteins + H2O -> peptides; Mus musculus, Sus scrofa, Homo sapiens, Bos taurus [Boeckmann 2003, Llano 1997, Li 1999, Stracke 2000, Ferreras 2000, Ryu 1999, Terp 2002]

Substrates and products:
- MMP-20 becomes functionally active when proteolytic cleavage removes the pro-domain to expose the zinc atom and free the active site for the enzyme to interact with its substrate; Homo sapiens, Bos taurus [Zhu 2008]
- digestion of FRET-amelogenin peptides, labeled with 2-aminobenzoyl and 2,4-dinitrophenyl, by Mmp-20, overview; Sus scrofa [Nagano 2009]
- in vitro, the formation of well-aligned bundles of enamel-like hydroxyapatite crystals is promoted in the presence of amelogenin (P173) with added MMP20, while only amorphous calcium phosphate particles are seen in the absence of MMP20. Fragment P148 has a somewhat lower capacity to stabilize amorphous calcium phosphate and prevents hydroxyapatite formation compared with P173 in the absence of MMP20, and essentially no hydroxyapatite formation is observed in the presence of somewhat higher concentrations of P148 regardless of MMP20 addition. MMP20 does not cleave fragment P148; Sus scrofa [Kwak 2016]
- no cleavage of dentin phosphoprotein; Sus scrofa [Yamakoshi 2006]
- type III collagen can not be cleaved; Homo sapiens [Turk 2006]
- ameloblastin + H2O -> ? (cleaves glycosylated recombinant porcine ameloblastin after Pro2, Gln130, Gln139, Arg170, and Ala222. MMP-20 generates the 23-kDa ameloblastin starting at Tyr223, as well as the 17-kDa (Val1-Arg170) and 15-kDa (Val1-Gln130) ameloblastin cleavage products that concentrate in the sheath space during the secretory stage); Sus scrofa [Iwata 2007]
- ameloblastin + H2O -> ameloblastin fragments (MMP-20 cleaves ameloblastin after Pro2, Gln130, Gln139, Arg170, and Ala222; product: fragments of 23 kDa, 17 kDa, and 15 kDa); Sus scrofa [Iwata 2007]
- ameloblastin + H2O -> ameloblastin fragments (MMP-20 cleaves the recombinant porcine substrate at multiple sites on the N-terminal side of the protein to fragments that show smaller bands of 7-25 kDa and larger products of 45-65 kDa. MMP-20 starts the cleavage on the N-terminal side of the protein, so that the N-terminal cleavage products are smaller than the C-terminal cleavage products digested by MMP-20 initially at one of three sitesafter Gln130. The substrate is digested by MMP-20 initially at one of three sites, after Gln130, Arg170, and Ala222, generating 6 cleavage products. These initial products are then cleaved a second or third time at these same sites, as well as at secondary sites that are located mostly near the C-terminus, after Gly300, Arg319, Ala342, and Asn31 Arg170, and Ala222, generating 6 cleavage products. These initial products are then cleaved a second or third time at these same sites, as well as at secondary sites that are located mostly near the C-terminus, after Gly300, Arg319, Ala342, and Asn31; product: mass spectrometry product analysis, overview); Sus scrofa [Chun 2010]
- amelogenin + H2O -> 23 kDa amelogenin + 5 kDa tyrosine-rich amelogenin peptide (cleaves amelogenin between Trp45 and Leu46); Homo sapiens [Tanimoto 2008]
- amelogenin + H2O -> ?; Bos taurus, Mus musculus, Sus scrofa [Wang 2006, Bartlett 2006, Lee 2010a, Sun 2010]
- amelogenin + H2O -> ? (amelogenin with a proline 41 to threonine mutation is hydrolyzed at a lower rate by matrix metalloproteinase 20 (MMP20), resulting in an inherited tooth enamel defect, amelogenesis imperfecta. P41T mutation reduces the interactions between amelogenin and MMP20, leading to decreased degradation of amelogenin by MMP20, and resulting in amelogenesis imperfecta); Homo sapiens [Tanimoto 2008]
- amelogenin + H2O -> ? (cleavage loci: FSY/EVL, GGW/LHH, MFP/MQP, MLP/DLT, DLT/LEA, LTL/EAW, AWP/STD); Homo sapiens [Zhu 2008]
- amelogenin + H2O -> ? (cleavage loci: FSY/EVL, GGW/LHH, MFP/MQP, MLP/DLT, LTL/EAW, AWP/STD); Bos taurus [Zhu 2008]
- amelogenin + H2O -> amelogenin fragment P148; Sus scrofa [Kwak 2016]
- amelogenin + H2O -> amelogenin fragments (Mmp-20 cleaves amelogenin sequences after Pro162, Ser148, His62, Ala63, and Trp45. These cleavages generate all of the major cleavage products from tyrosine-rich amelogenin polypeptide that accumulate in porcine secretory stage enamel, i.e. the 23 kDa, 20 kDa, 13 kDa, 11 kDa, and 6 kDa amelogenins. And Mmp-20 cleaves leucine rich-amelogenin protein after Pro45 and Pro40, producing the two LRAP products, Mmp-20 cleavage site preferences, overview); Sus scrofa [Nagano 2009]
- amelogenin + H2O -> amelogenin fragments rH163 + rH146 (product: in high phosphates conditions (20.9 mM KH2PO4) no cleavage site is observed in the central region of residues Q54P146, which also shows the slowest cleavage rate with the maximum accumulation of fragment rH163 at 4 h time-point. In the no calcium and phosphates conditions, the accumulation of rH163 reaches the maximum amount at 1 h and the cleavage in the central region Q54-P146 appears only after 5 h. Under high calcium conditions (33.4 mM CaCl2), the fastest cleavage rate is observed and also few exclusive and additional cleavage sites at T61, H67. Other conditions also show some exclusive cleavage sites such as P2 for no calcium and phosphates, P50 for low calcium and phosphates and G10 for high calcium and phosphates. The N-terminal positions Y11, N13, F14, S15, E17, K23, W24, P33, G42, and S53 and the C-terminal positions P155 and T158 are cleaved in all conditions used); Homo sapiens [Khan 2013]
- amylogenin + H2O -> 4 major peptide fragments of MWs 24 kDa, 23 kDa, 22 kDa, and 20 kDa; Homo sapiens [Llano 1997]
- amylogenin + H2O -> ?; Bos taurus, Homo sapiens [Li 1999, Zhu 2008]
- amylogenin + H2O -> ? (recombinant substrate from pig or mouse, cleavage site determination by mass spectrometry, overview); Sus scrofa [Ryu 1999]
- casein + H2O -> ?; Bos taurus [Li 1999]
- casein + H2O -> ? (zymography); Mus musculus, Sus scrofa [Lee 2010a, Nagano 2009, Chun 2010]
- dentin sialophosphoprotein + H2O -> dentin sialoprotein-glycoprotein + dentin phosphoprotein; Sus scrofa [Yamakoshi 2006]
- dentin sialoprotein + H2O -> ? (multiple cleavages near the C-terminus; product: release of N-terminal dentin sialoprotein cleavage products ranging from 25-39 kDa); Sus scrofa [Yamakoshi 2006]
- dentin sialoprotein-glycoprotein + H2O -> dentin sialoprotein + dentin glycoprotein; Sus scrofa [Yamakoshi 2006]
- endostatin + H2O -> peptides (comparison of efficiency to several other proteinases); Homo sapiens [Ferreras 2000]
- leucine-rich amylogenin peptide + H2O -> leucine-rich amylogenin residues 181-186 + leucine-rich amylogenin residues 187-188 (corresponds to residues 181-188 of amylogenin, recombinant enzyme, cleavage site is P186-A187); Bos taurus [Li 1999]
- Mca-KPLGL-Dpa-AR-NH2 + H2O -> ?; Homo sapiens [Tanimoto 2008]
- Mca-PLA-norvaline-Dpa-AR-NH2 + H2O -> ? (synthetic fluorogenic substrate); Homo sapiens [Llano 1997]
- Mca-PLGL-[3-DNP-2,3-DAP]-AR-NH2 + H2O -> ?; Homo sapiens, Bos taurus [Zhu 2008]
- Mca-PLGL-Dpa-AR + H2O -> ?; Bos taurus, Homo sapiens [Wang 2006, Zhu 2008]
- Mca-PLGL-Dpa-AR-NH2 + H2O -> ? (synthetic fluorogenic substrate); Homo sapiens, Sus scrofa [Llano 1997, Ryu 1999]
- type V collagen + H2O -> ?; Homo sapiens [Turk 2006]
- tyrosine-rich amylogenin peptide + H2O -> tyrosine-rich amylogenin residues 36-45 + tyrosine-rich amylogenin residues 46-49 (corresponds to residues 36-49 of amylogenin, recombinant enzyme, cleavage site is W45-L46); Bos taurus [Li 1999]

Metals and ions:
- neither calcium nor magnesium alone can effectively activate the proenzyme; Bos taurus [Wang 2006]
- Ca2+ (dependent on); Homo sapiens [Terp 2002]
- Ca2+ (required); Mus musculus, Sus scrofa [Lee 2010a, Nagano 2009, Chun 2010]
- Zn2+; Homo sapiens, Bos taurus [Zhu 2008]
- Zn2+ (1 mM, activates effectively); Bos taurus [Wang 2006]
- Zn2+ (dependent on); Homo sapiens [Stracke 2000, Terp 2002]
- Zn2+ (enzyme contains a zinc-binding site in the catalytic domain with the consensus sequence HEXGHXXGXXH at positions 226-236); Homo sapiens [Llano 1997]
- Zn2+ (part of the catalytic subdomain); Caiman crocodilus, Xenopus laevis [Shintani 2007]

Inhibitors (-):
- inhibitor design, determination of the features of the individual binding pockets of the enzyme; Homo sapiens [Terp 2002]
- hydroxyapatite; Sus scrofa [Sun 2010]
- NaF (0.01 mM NaF downregulates the synthesis of MMP-20 by 21%); Homo sapiens [Zhang 2006]
- SYGYEPMGGWLHHQ (competive against Mca-KPLGL-Dpa-AR-NH2); Homo sapiens [Tanimoto 2008]
- SYGYETMGGWLHHQ (competive against Mca-KPLGL-Dpa-AR-NH2); Homo sapiens [Tanimoto 2008]
- tissue matrix metalloprotease inhibitor TIMP-2; Sus scrofa [Ryu 1999]
- tissue matrix metalloprotease inhibitor TIMP-2 (complete inhibition of amylogenin cleavage); Homo sapiens [Llano 1997]

KM:
- 0.0143 mM for Mca-PLGL-[3-DNP-2,3-DAP]-AR-NH2 (at 37°C); Bos taurus [Zhu 2008]
- 0.0143 mM for Mca-PLGL-Dpa-AR (37°C); Bos taurus [Zhu 2008]
- 0.0164 mM for Mca-PLGL-[3-DNP-2,3-DAP]-AR-NH2 (at 37°C); Homo sapiens [Zhu 2008]
- 0.0164 mM for Mca-PLGL-Dpa-AR (37°C); Homo sapiens [Zhu 2008]
- 0.0195 mM for amelogenin (presence of 33.4 mM CaCl2 and 20.9 mM KH2PO4, pH 7.4, 37°C); Homo sapiens [Khan 2013]
- 0.0299 mM for amelogenin (pH 7.4, 37°C); Homo sapiens [Khan 2013]
- 0.0407 mM for amelogenin (presence of 3.34 mM CaCl2 and 2.09 mM KH2PO4, pH 7.4, 37°C); Homo sapiens [Khan 2013]
- 0.0634 mM for amelogenin (presence 20.9 mM KH2PO4, pH 7.4, 37°C); Homo sapiens [Khan 2013]
- 0.585 mM for amelogenin (presence of 33.4 mM CaCl2, pH 7.4, 37°C); Homo sapiens [Khan 2013]

kcat:
- 0.031 s-1 for amelogenin (presence of 33.4 mM CaCl2 and 20.9 mM KH2PO4, pH 7.4, 37°C); Homo sapiens [Khan 2013]
- 0.056 s-1 for amelogenin (presence 20.9 mM KH2PO4, pH 7.4, 37°C); Homo sapiens [Khan 2013]
- 0.058 s-1 for amelogenin (pH 7.4, 37°C); Homo sapiens [Khan 2013]
- 0.068 s-1 for amelogenin (presence of 3.34 mM CaCl2 and 2.09 mM KH2PO4, pH 7.4, 37°C); Homo sapiens [Khan 2013]
- 0.77 s-1 for amelogenin (presence of 33.4 mM CaCl2, pH 7.4, 37°C); Homo sapiens [Khan 2013]
- 8.1 s-1 for Mca-PLGL-[3-DNP-2,3-DAP]-AR-NH2 (at 37°C); Homo sapiens [Zhu 2008]
- 8.1 s-1 for Mca-PLGL-Dpa-AR (37°C); Homo sapiens [Zhu 2008]
- 9 s-1 for Mca-PLGL-[3-DNP-2,3-DAP]-AR-NH2 (at 37°C); Bos taurus [Zhu 2008]
- 9 s-1 for Mca-PLGL-Dpa-AR (37°C); Bos taurus [Zhu 2008]

kcat/KM:
- 0.8 mM-1 s-1 for amelogenin (presence 20.9 mM KH2PO4, pH 7.4, 37°C); Homo sapiens [Khan 2013]
- 1.3 mM-1 s-1 for amelogenin (presence of 33.4 mM CaCl2, pH 7.4, 37°C); Homo sapiens [Khan 2013]
- 1.6 mM-1 s-1 for amelogenin (presence of 3.34 mM CaCl2 and 2.09 mM KH2PO4, pH 7.4, 37°C); Homo sapiens [Khan 2013]
- 1.6 mM-1 s-1 for amelogenin (presence of 33.4 mM CaCl2 and 20.9 mM KH2PO4, pH 7.4, 37°C); Homo sapiens [Khan 2013]
- 1.9 mM-1 s-1 for amelogenin (pH 7.4, 37°C); Homo sapiens [Khan 2013]

Function:
- genetic defects in MMP20 are involved in the hypomaturation-type enamel defect; Homo sapiens [Lee 2010b]
- malfunction (Mmp20-deficient mouse ameloblasts can initiate, terminate, and reinitiate the secretory stage of enamel development); Mus musculus [Bartlett 2011]
- metabolism (TGF-beta signaling involved in amelogenesis is partially mediated by regulating the expression of MMP20 mRNA); Mus musculus [Gao 2009]
- physiological function (MMP-20 is a regulator that controls the functionality of amelogenin. The capacity of amelogenin to promote nucleation and crystal growth has been shown here to increase in proportion with the extent of its proteolytic degradation by means of MMP-20); Homo sapiens [Uskokovic 2011]
- physiological function (MMP-20 is involved in the enamel formation and mineralization. The amelogenin degradation induced by MMP-20 is believed to be essential for the axial growth of enamel crystals MMP-20 activity is regulated by RUNX2, which is stimulated by BMP-2 or TGF-beta, and the odontogenic ameloblast-associated protein, ODAM, molecular mechanisms responsible for MMP-20 regulation, overview. Runx2 regulates ODAM expression, which in turn regulates MMP-20 expression and is recruited to the MMP-20 promoter. Increased MMP-20 expression accelerates amelogenin processing during enamel mineralization); Mus musculus [Lee 2010a]
- physiological function (MMP20 is an early enzyme, being expressed throughout the secretory stage and into earlier maturation stage of amelogenesis, an intense remodeling and degradation of the enamel matrix by proteases facilitates the enamel biomineralization, overview); Mus musculus [Gao 2009]
- physiological function (MMP20 is important in amelogenesis, like kallikrein 4, mutations in the kallikrein 4, KLK4, and enamelysin, MMP20, genes cause autosomal-recessive amelogenesis imperfecta); Homo sapiens [Lee 2010b]
- physiological function (MMP20 is involved in kidney aging, the single nucleotide polymorphisms rs2245803 and rs1711437 in MMP20 are associated with kidney aging, overview); Homo sapiens [Wheeler 2009]
- physiological function (MMP20 is required for proper enamel formation. MMP20 influences ameloblast developmental progression through hydrolysis of cadherin extracellular domains with associated release of transcription factor(s)); Mus musculus, Sus scrofa [Bartlett 2011]
- physiological function (Mmp20 expression levels must be within a specific range for normal enamel development to occur. Creation of a normally thick enamel layer may occur over a wider range of Mmp20 expression levels, but acquisition of normal enamel hardness has a narrower range. Over-expression of Mmp20 results in decreased enamel hardness, this suggests that a balance exists between cleaved and full-length enamel matrix proteins that are essential for formation of a properly hardened enamel layer. High and medium expressing Mmp20 transgenes in a Mmp20 null background have significantly harder and more mineralized enamel than do low transgene expressers. When the high and medium expressing Mmp20 transgenes are present in the wild-type background, the enamel is significantly less well mineralized than normal); Mus musculus [Shin 2014]
- physiological function (characteristic rod structures observed in wild-type enamel exhibit amorphous features in newly deposited enamel, which subsequently transform into apatite-like crystals in older enamel. Initial mineral formation in Mmp20-null enamel proceeds in the same manner as in the wild-type, but soon after a rod structure begins to form, large plate-like crystals appear randomly within the developing Mmp20-null enamel layer. As development continues, these plate-like crystals become dominant and obscure the appearance of the enamel rod structure. Then the Mmp20-null enamel layer stopps growing in thickness. Mmp20-null enamel contains a significant portion of octacalcium phosphate, unlike wild-type enamel); Mus musculus [Yamazaki 2019]
- physiological function (dental enamel is the product of ameloblasts and requires the secretion of the three matrix proteins amelogenin, ameloblastin, and enamelin, which are hydrolyzed by MMP-20 and kallikrein 4 and removed from the matrix. Enamel formation progresses through a secretory and a maturation stage, MMP-20 is expressed during the secretory and early-maturation stages); Sus scrofa [Chun 2010]
- physiological function (following the C-terminal cleavage of amelogenin by Mmp-20, co-assembly with its fragments leads to formation of nanorod structures whose properties eventually dictate the super-structural organization of enamel matrix, controlling the elongated growth of enamel apatite crystals); Sus scrofa [Yang 2011]
- physiological function (in a stably transfected ameloblast-lineage cell line, MMP20 expression promotes cell invasion. Incisors from transgenic mice overexpressing Mmp20 have a striking cell infiltrate which nearly replaces the entire enamel layer. A thin layer of enamel-like material remains over the dentin and at the outer tooth surface, but between these regions are invading fibroblasts and epithelial cells that surround ectopic bone-like calcifications. Overexpressing mice have decreased enamel organ cadherin levels compared to the Mmp20 ablated and wild-type mice, and beta-catenin is predominantly present within the nuclei of invading cells); Mus musculus [Shin 2016]
- physiological function (in salivary gland, MMP20 is coexpressed with dentin sialophosphoprotein DSPP. The MMP20-DSPP interaction is very intense and specific, and precludes MMP20 from interacting with the other members of the small integrin-binding ligand N-linked glycoproteins); Homo sapiens [Koli 2015]
- physiological function (the enamel protease MMP-20 cleaves amelogenin and is necessary for proper enamel formation. Matrix-mediated enamel biomineralization involves concurrent processes of enamel matrix protein degradation and hydroxyapatite maturation); Sus scrofa [Sun 2010]
- physiological function (the enzyme processes amelogenin to generate the major cleavage products that accumulate during the secretory stage of amelogenesis); Sus scrofa [Nagano 2009]
- physiological function (the isolated enamel crystals of MMP-20 null mice have more organic macromolecules occluded inside them than enamel crystals from the wild-type. The crystal lattice arrangements of MMP-20 null enamel crystals is significantly different from those of the wild-type, with lower crystallinity in the null mice); Mus musculus [Prajapati 2016]

References:
[Boeckmann 2003] Boeckmann, B.; Bairoch, A.; Apweiler, R.; Blatter, M.C.; Estreicher, A.; Gasteiger, E.; Martin M.J.; Michoud, K.; O'Donovan, C.; Phan, I.; Pilbout, S.; Schneider, M. The SWISS-PROT protein knowledgebase and its supplement TrEMBL (2003), Nucleic Acids Res., 31, 365-370.
[Llano 1997] Llano, E.; Pendas, A.M.; Knauper, V.; Sorsa, T.; Salo, T.; Salido, E.; Murphy, G.; Simmer, J.P.; Bartlett, J.D.; Lopez-Otin, C. Identification and structural and functional characterization of human enamelysin (MMP-20) (1997), Biochemistry, 36, 15101-15108.
[Li 1999] Li, W.; Machule, D.; Gao, C.; DenBesten, P.K. Activation of recombinant bovine matrix metalloproteinase-20 and its hydrolysis of two amelogenin oligopeptides (1999), Eur. J. Oral Sci., 107, 352-359.
[Stracke 2000] Stracke, J.O.; Fosang, A.J.; Last, K.; Mercuri, F.A.; Pendas, A.M.; Llano, E.; Perris, R.; Di Cesare, P.E.; Murphy, G.; Knauper, V. Matrix metalloproteinases 19 and 20 cleave aggrecan and cartilage oligomeric matrix protein (COMP) (2000), FEBS Lett., 478, 52-56.
[Ferreras 2000] Ferreras, M.; Felbor, U.; Lenhard, T.; Olsen, B.R.; Delaisse, J.M. Generation and degradation of human endostatin proteins by various proteinases (2000), FEBS Lett., 486, 247-251.
[Ryu 1999] Ryu, O.H.; Fincham, A.G.; Hu, C.C.; Zhang, C.; Qian, Q.; Bartlett, J.D.; Simmer, J.P. Characterization of recombinant pig enamelysin activity and cleavage of recombinant pig and mouse amelogenins (1999), J. Dent. Res., 78, 743-750.
[Terp 2002] Terp, G.E.; Cruciani, G.; Christensen, I.T.; Jorgensen, F.S. Structural differences of matrix metalloproteinases with potential implications for inhibitor selectivity examined by the GRID/CPCA approach (2002), J. Med. Chem., 45, 2675-2684.
[Turk 2006] Turk, B.E.; Lee, D.H.; Yamakoshi, Y.; Klingenhoff, A.; Reichenberger, E.; Wright, J.T.; Simmer, J.P.; Komisarof, J.A.; Cantley, L.C.; Bartlett, J.D. MMP-20 is predominately a tooth-specific enzyme with a deep catalytic pocket that hydrolyzes type V collagen (2006), Biochemistry, 45, 3863-3874.
[Yamakoshi 2006] Yamakoshi, Y.; Hu, J.C.; Iwata, T.; Kobayashi, K.; Fukae, M.; Simmer, J.P. Dentin sialophosphoprotein is processed by MMP-2 and MMP-20 in vitro and in vivo (2006), J. Biol. Chem., 281, 38235-38243.
[Bartlett 2004] Bartlett, J.D.; Beniash, E.; Lee, D.H.; Smith, C.E. Decreased mineral content in MMP-20 null mouse enamel is prominent during the maturation stage (2004), J. Dent. Res., 83, 909-913.
[Bourd-Boittin 2004] Bourd-Boittin, K.; Septier, D.; Hall, R.; Goldberg, M.; Menashi, S. Immunolocalization of enamelysin (matrix metalloproteinase-20) in the forming rat incisor (2004), J. Histochem. Cytochem., 52, 437-445.
[Kim 2005] Kim, J.; Simmer, J.P.; Hart, T.C.; Hart, P.S.; Ramaswami, M.D.; Bartlett, J.D.; Hu, J.C. MMP-20 mutation in autosomal recessive pigmented hypomaturation amelogenesis imperfecta (2005), J. Med. Genet., 42, 271-275.
[Wang 2006] Wang, S.; Zhu, J.; Zhang, Y.; Li, L.; DenBesten, P.; Li, W. On-column activation of bovine recombinant metalloproteinase 20 (2006), Anal. Biochem., 356, 291-293.
[Zhu 2008] Zhu, L.; Tanimoto, K.; Robinsin, S.; Chen, J.; Witkowska, E.; Hall, S.; Le, T.; Denbesten, P.K.; Li, W. Comparative properties of recombinant human and bovine matrix metalloproteinase-20 (2008), Arch. Oral Biol., 53, 785-790.
[Zhang 2006] Zhang, Y.; Yan, Q.; Li, W.; DenBesten, P.K. Fluoride down-regulates the expression of matrix metalloproteinase-20 in human fetal tooth ameloblast-lineage cells in vitro (2006), Eur. J. Oral Sci., 114, 105-110.
[Bartlett 2006] Bartlett, J.D.; Skobe, Z.; Lee, D.H.; Wright, J.T.; Li, Y.; Kulkarni, A.B.; Gibson, C.W. A developmental comparison of matrix metalloproteinase-20 and amelogenin null mouse enamel (2006), Eur. J. Oral Sci., 114, 18-23.
[Shintani 2007] Shintani, S.; Kobata, M.; Kamakura, N.; Toyosawa, S.; Ooshima, T. Identification and characterization of matrix metalloproteinase-20 (MMP20; enamelysin) genes in reptile and amphibian (2007), Gene, 392, 89-97.
[Iwata 2007] Iwata, T.; Yamakoshi, Y.; Hu, J.C.; Ishikawa, I.; Bartlett, J.D.; Krebsbach, P.H.; Simmer, J.P. Processing of ameloblastin by MMP-20 (2007), J. Dent. Res., 86, 153-157.
[Tanimoto 2008] Tanimoto, K.; Le, T.; Zhu, L.; Witkowska, H.E.; Robinson, S.; Hall, S.; Hwang, P.; DenBesten, P.; Li, W. Reduced amelogenin-MMP20 interactions in Amelogenesis imperfecta (2008), J. Dent. Res., 87, 451-455.
[Lu 2008] Lu, Y.; Papagerakis, P.; Yamakoshi, Y.; Hu, J.C.; Bartlett, J.D.; Simmer, J.P. Functions of KLK4 and MMP-20 in dental enamel formation (2008), Biol. Chem., 389, 695-700.
[Caterina 1999] Caterina, J.; Shi, J.; Krakora, S.; Bartlett, J.D.; Engler, J.A.; Kozak, C.A.; Birkedal-Hansen, H. Isolation, characterization, and chromosomal location of the mouse enamelysin gene (1999), Genomics, 62, 308-111.
[Caterina 2000] Caterina, J.; Shi, J.; Sun, X.; Qian, Q.; Yamada, S.; Liu, Y.; Krakora, S.; Bartlett, J.D.; Yamada, Y.; Engler, J.A.; Birkedal-Hansen, H.; Simmer, J.P. Cloning, characterization, and expression analysis of mouse enamelysin (2000), J. Dent. Res., 79, 1697-1703.
[Gao 2009] Gao, Y.; Li, D.; Han, T.; Sun, Y.; Zhang, J. TGF-beta1 and TGFBR1 are expressed in ameloblasts and promote MMP20 expression (2009), Anat. Rec. (Hoboken), 292, 885-890.
[Lee 2010a] Lee, H.K.; Lee, D.S.; Ryoo, H.M.; Park, J.T.; Park, S.J.; Bae, H.S.; Cho, M.I.; Park, J.C. The odontogenic ameloblast-associated protein (ODAM) cooperates with RUNX2 and modulates enamel mineralization via regulation of MMP-20 (2010), J. Cell. Biochem., 111, 755-767.
[Nagano 2009] Nagano, T.; Kakegawa, A.; Yamakoshi, Y.; Tsuchiya, S.; Hu, J.C.; Gomi, K.; Arai, T.; Bartlett, J.D.; Simmer, J.P. Mmp-20 and Klk4 cleavage site preferences for amelogenin sequences (2009), J. Dent. Res., 88, 823-828.
[Sun 2010] Sun, Z.; Carpiaux, W.; Fan, D.; Fan, Y.; Lakshminarayanan, R.; Moradian-Oldak, J. Apatite reduces amelogenin proteolysis by MMP-20 and KLK4 in vitro (2010), J. Dent. Res., 89, 344-348.
[Lee 2010b] Lee, S.K.; Seymen, F.; Kang, H.Y.; Lee, K.E.; Gencay, K.; Tuna, B.; Kim, J.W. MMP20 hemopexin domain mutation in amelogenesis imperfecta (2010), J. Dent. Res., 89, 46-50.
[Chun 2010] Chun, Y.H.; Yamakoshi, Y.; Yamakoshi, F.; Fukae, M.; Hu, J.C.; Bartlett, J.D.; Simmer, J.P. Cleavage site specificity of MMP-20 for secretory-stage ameloblastin (2010), J. Dent. Res., 89, 785-790.
[Wheeler 2009] Wheeler, H.E.; Metter, E.J.; Tanaka, T.; Absher, D.; Higgins, J.; Zahn, J.M.; Wilhelmy, J.; Davis, R.W.; Singleton, A.; Myers, R.M.; Ferrucci, L.; Kim, S.K. Sequential use of transcriptional profiling, expression quantitative trait mapping, and gene association implicates MMP20 in human kidney aging (2009), PLoS Genet., 5, e1000685.
[Uskokovic 2011] Uskokovic, V.; Khan, F.; Liu, H.; Witkowska, H.E.; Zhu, L.; Li, W.; Habelitz, S. Hydrolysis of amelogenin by matrix metalloprotease-20 accelerates mineralization in vitro (2011), Arch. Oral Biol., 56, 1548-1559.
[Bartlett 2011] Bartlett, J.D.; Yamakoshi, Y.; Simmer, J.P.; Nanci, A.; Smith, C.E. MMP20 cleaves E-cadherin and influences ameloblast development (2011), Cells Tissues Organs, 194, 222-226.
[Yang 2011] Yang, X.; Sun, Z.; Ma, R.; Fan, D.; Moradian-Oldak, J. Amelogenin nanorods formation during proteolysis by Mmp-20 (2011), J. Struct. Biol., 176, 220-228.
[Khan 2013] Khan, F.; Liu, H.; Reyes, A.; Witkowska, H.E.; Martinez-Avila, O.; Zhu, L.; Li, W.; Habelitz, S. The proteolytic processing of amelogenin by enamel matrix metalloproteinase (MMP-20) is controlled by mineral ions (2013), Biochim. Biophys. Acta, 1830, 2600-2607.
[Koli 2015] Koli, K.; Saxena, G.; Ogbureke, K.U. Expression of matrix metalloproteinase (MMP)-20 and potential interaction with dentin sialophosphoprotein (DSPP) in human major salivary glands (2015), J. Histochem. Cytochem., 63, 524-533.
[Shin 2014] Shin, M.; Hu, Y.; Tye, C.E.; Guan, X.; Deagle, C.C.; Antone, J.V.; Smith, C.E.; Simmer, J.P.; Bartlett, J.D. Matrix metalloproteinase-20 over-expression is detrimental to enamel development: a Mus musculus model (2014), PLoS ONE, 9, e86774.
[Prajapati 2016] Prajapati, S.; Tao, J.; Ruan, Q.; De Yoreo, J.J.; Moradian-Oldak, J. Matrix metalloproteinase-20 mediates dental enamel biomineralization by preventing protein occlusion inside apatite crystals (2016), Biomaterials, 75, 260-270 .
[Gomes-Silva 2017] Gomes-Silva, W.; Prado-Ribeiro, A.C.; Brandao, T.B.; Morais-Faria, K.; de Castro Junior, G.; Mak, M.P.; Lopes, M.A.; Rocha, M.M.; Salo, T.; Tjaederhane, L.; de Goes, M.F.; Santos-Silva, A.R. Postradiation matrix metalloproteinase-20 expression and its impact on dental micromorphology and radiation-related caries (2017), Caries Res., 51, 216-224 .
[Seymen 2015] Seymen, F.; Park, J.C.; Lee, K.E.; Lee, H.K.; Lee, D.S.; Koruyucu, M.; Gencay, K.; Bayram, M.; Tuna, E.B.; Lee, Z.H.; Kim, Y.J.; Kim, J.W. Novel MMP20 and KLK4 mutations in amelogenesis imperfecta (2015), J. Dent. Res., 94, 1063-1069 .
[Kwak 2016] Kwak, S.Y.; Yamakoshi, Y.; Simmer, J.P.; Margolis, H.C. MMP20 Proteolysis of native amelogenin regulates mineralization in vitro (2016), J. Dent. Res., 95, 1511-1517 .
[Yamazaki 2019] Yamazaki, H.; Tran, B.; Beniash, E.; Kwak, S.Y.; Margolis, H.C. Proteolysis by MMP20 prevents aberrant mineralization in secretory enamel (2019), J. Dent. Res., 98, 468-475 .
[Ogbureke 2016] Ogbureke, K.U.; Koli, K.; Saxena, G. Matrix metalloproteinase 20 co-expression with dentin sialophosphoprotein in human and monkey kidneys (2016), J. Histochem. Cytochem., 64, 623-636 .
[Shin 2016] Shin, M.; Suzuki, M.; Guan, X.; Smith, C.; Bartlett, J. Murine matrix metalloproteinase-20 overexpression stimulates cell invasion into the enamel layer via enhanced Wnt signaling (2016), Sci. Rep., 6, 29492 .